p27-driven dose-responsive pathways in cancer gene networks
Nonmonotonic Pathway Gene Expression Analysis Reveals Oncogenic Role of p27/Kip1 at Intermediate Dose. Hien H Nguyen, et al. Cancer Inform. 2017;16:1176935117740132. PMC5692148, F5

p27-driven dose-responsive pathways in cancer gene networks. The solid outer box represents the cell membrane. The dashed inner box represents the nuclear membrane. Bold rectangles are known cancer hallmarks. Three blue rounded boxes are pathways known to link to p27. Eight red rounded boxes highlight pathways responsive to p27 according to our study. The figure was simplified from KEGG pathways in cancer. See Supplementary Figure S4 for details.
